Pathway figure: TNF A  inhibits erythropoiesis by direct and indirect effects
Paper: Pro-Inflammatory Cytokine-Mediated Anemia: Regarding Molecular Mechanisms of Erythropoiesis. F. Morceau, et al. Mediators Inflamm. 2009;2009:405016. PMC2830572, F1
Possible Homo sapiens genes, matched automatically to the figure's text: EPO, GATA2, HIF1A, EPOR

Caption: TNF α inhibits erythropoiesis by direct and indirect effects. In the indirect effect, TNFα activates the transcription factors NF-κB and GATA-2, which were also reported as involved in Epo production inhibition by blocking HIF1α in vitro. Low level of Epo decreases the EpoR-mediated signaling pathways resulting among others, in the down-regulation of GATA-1, and consequently in a possible deregulation of EpoR expression. The direct effect of TNFα via its receptors TNFR1/2 has also been demonstrated. The activation of the NF-κB canonical pathway (p50/p65) inhibits erythro-specific genes expression as globin genes. TNFα was also reported as activating GATA-2 whose over-expression is known to prohibit erythropoiesis in favor of megakaryopoiesis. Conversely, TNFα inhibits GATA-1 in K562, HEL and TF1 cells. GATA-1 expression is affected as well as its acetylation (Ac), and its interaction with FOG1 that was suggested to be degraded by proteasome. Moreover, TNFα was shown to rapidly stimulate p38MAPK phosphorylation in correlation with γ-globin gene down-expression while Epo had a delayed effect on this kinase activation. The combined effects of TNFα result in the decrease in erythro-specific genes expression and hemoglobin production.
